Pathway: NAD(+) biosynthesis
Organism: Clostridioides difficile (strain 630) (Peptoclostridium difficile)

Class: Cofactor biosynthesis

Sub-pathway: quinolinate from iminoaspartate
Step 1 of 1: Quinolinate synthase, gene nadA (CD630_23720), UniProt Q185P4, EC 2.5.1.72
  iminosuccinate + dihydroxyacetone phosphate => quinolinate + phosphate + 2 H2O + H(+) [RHEA:25888]
  Cofactors: [4Fe-4S] cluster
  Location: Cytoplasm
  Function: Catalyzes the condensation of iminoaspartate with dihydroxyacetone phosphate to form quinolinate.
  Evidence for the pathway: by sequence model
